A KEGG ortholog group

Reactions catalysed
* (25S)-3alpha,7alpha,12alpha-Trihydroxy-5beta-cholestan-26-oyl-CoA + Acceptor <=> (24E)-3alpha,7alpha,12alpha-Trihydroxy-5beta-cholest-24-enoyl-CoA + Reduced acceptor (R08735)
* (25S)-3alpha,7alpha-Dihydroxy-5beta-cholestanoyl-CoA + Acceptor <=> (24E)-3alpha,7alpha-Dihydroxy-5beta-cholest-24-enoyl-CoA + Reduced acceptor (R08740)

Pathways
* Primary bile acid biosynthesis (map00120)
* Metabolic pathways (map01100)
* PPAR signaling pathway (map03320)
* Peroxisome (map04146)

Modules
* Bile acid biosynthesis, cholesterol => cholate/chenodeoxycholate (M00104)
* beta-Oxidation, peroxisome, tri/dihydroxycholestanoyl-CoA => choloyl/chenodeoxycholoyl-CoA (M00862)

Diseases
* Congenital bile acid synthesis defect (H00628)

Functional classification
* Enzymes > 1. Oxidoreductases > 1.17  Acting on CH or CH2 groups > 1.17.99  With unknown physiological acceptors > 1.17.99.3  this ortholog

This ortholog is 3alpha,7alpha,12alpha-trihydroxy-5beta-cholestanoyl-CoA 24-hydroxylase.
KEGG ortholog K10214
Symbol: ACOX2
EC: 1.17.99.3

Genes in model organisms
* Homo sapiens (human): ACOX2
* Mus musculus (house mouse): Acox2
* Rattus norvegicus (rat): Acox2

Cross-references
* GO: 0033791

References
* Pedersen JI et al. Molecular cloning and expression of cDNA encoding 3alpha,7alpha,12alpha-trihydroxy-5beta-chole stanoyl-CoA oxidase from rabbit liver. J Biol Chem 272:18481-9 (1997) PMID:9218493
* Russell DW. The enzymes, regulation, and genetics of bile acid synthesis. Annu Rev Biochem 72:137-74 (2003) doi:10.1146/annurev.biochem.72.121801.161712
